Molecular markers of resistance to antimalarial drugs

Organism: Plasmodium falciparum 3D7
Source: Malaria Parasite Metabolic Pathways (MPMP)

Category: Drug > Resistance

Roles in the map and the genes that fill them:
- PF3D7_0709000: chloroquine resistance transporter
- PF3D7_0523000
- PF3D7_0112200
- PF3D7_1229100: multidrug resistance-associated protein 2, MRP2
- PF3D7_1303500
- PF3D7_0417200
- PF3D7_0810800: hydroxymethyldihydropterin pyrophosphokinase-dihydropteroate synthase
- PF3D7_1224000: GTP cyclohydrolase I
- PF3D7_1426900: cytochrome b-c1 complex subunit 6, putative
- PF3D7_1439400: cytochrome b-c1 complex subunit Rieske, putative
- PF3D7_1012300
- PF3D7_1235400: tetQ family GTPase, putative
- PF3D7_0516500: major facilitator superfamily domain-containing protein, putative, MFS1
- PF3D7_0106300: calcium-transporting ATPase, ATP6
